Organism: Saccharomyces cerevisiae S288C
Source: YeastPathways SGD 22.5

Reaction steps:
1. glutathione + a proteinogenic amino acid => L-cysteinylglycine + an α-(γ-L-glutamyl)-L-amino acid (EC 2.3.2.2)
   enzyme: gamma-glutamyltransferase, encoded by ECM38 (YLR299W)
2. L-cysteinylglycine + H2O => L-cysteine + glycine (EC 3.4.13.18)
   enzyme: Cys-Gly metallodipeptidase, encoded by DUG1 (YFR044C); cofactors: Zn2+, Mn2+; Km L-cysteinylglycine 400 µM; evidence: experimental, PMID 19346245, 17179087, 22277648. Note: Dug1p is a member of the metallopeptidase M20A family  Catalytic parameter in the presence of Zn2+ [PMID 19346245]  Km = 0.8 mM Kcat = 76.9 s^-1

Genes (2): ECM38, DUG1

The pathway described above is: glutathione degradation

Identifier: PWYQT-4432
Pathway class: Cofactor, Carrier, and Vitamin Degradation
Part of: superpathway of glutathione metabolism (truncated γ-glutamyl cycle)
Linked pathways: glutathione -> glutathione biosynthesis
Evidence: experimental
References: PMID 12620619, 11169096, 11672438

Summary:
The tripeptide glutathione (GSH: L-γ-glutamyl-L-cysteinylglycine) is a prevalent intracellular thiol that is able to act as a cellular redox buffer due to its low redox potential (as reviewed in [PMID 12702279]). GSH is involved in many biological processes including: protein and DNA synthesis; amino acid transport; enzyme regulation; protection of cells against reactive oxygen compounds and free radicals, xenobiotics and heavy metals (as reviewed in [PMID 12702279]). GSH can also be used as a source of sulfur and cysteine in [PMID 1674526, 10514563].

Although GSH biosynthesis is well characterized in yeast, the pathway(s) of GSH degradation are not yet fully characterized. Plants and animals are known to metabolize GSH via the γ-glutamyl cycle, but the presence of this complete cycle in yeast and other microorganisms is still open to debate [PMID 5076]. 

Saccharomyces cerevisiae is believed to hydrolyze GSH to its constitutive amino acids glutamate, cysteine and glycine in two steps catalyzed by the vacuolar-membrane-bound enzymes, γ-glutamyl transpeptidase (Ecm38p) and cysteinylglycine dipeptidase (CGase), respectively [PMID 6143574, 11672438]. Ecm38p catalyzes the cleavage and transfer of the γ-glutamyl moiety from GSH to an acceptor amino acid (or its hydrolysis to glutamate) and the release of cysteinylglycine. Cellular levels of Ecm38p are low in the presence of ammonium ions as the sole nitrogen source, but they are increased in the presence of other nitrogen sources, such as amino acids and urea [PMID 6102906]. Ecm38p production is derepressed during nitrogen starvation [PMID 9202464]. CGase is proposed to hydrolyze the cysteinylglycine to the amino acids cysteine and glycine. Although enzymatic activity for CGase was observed in S. cerevisiae, the open reading frame for CGase has yet to be identified in S. cerevisiae. 

S. cerevisiae also has been proposed to have an alternative pathway for degrading GSH that involves a novel GSH degradosomal protein complex comprised of the three gene products Dug1p, Dug2p, and Dug3p [PMID 17179087].
